Pathway: 3-deoxy-D-manno-octulosonate biosynthesis
Organism: Synechococcus sp. (strain ATCC 27144 / PCC 6301 / SAUG 1402/1) (Anacystis nidulans)

Class: Carbohydrate biosynthesis

Sub-pathway: 3-deoxy-D-manno-octulosonate from D-ribulose 5-phosphate
Step 2 of 3: 2-dehydro-3-deoxyphosphooctonate aldolase, gene kdsA (syc1811_d), UniProt Q5N119, EC 2.5.1.55
  D-arabinose 5-phosphate + phosphoenolpyruvate + H2O = 3-deoxy-alpha-D-manno-2-octulosonate-8-phosphate + phosphate [RHEA:14053]
  Location: Cytoplasm
  Evidence for the pathway: by sequence model
